Operon: yfiF
Organism: Escherichia coli K-12 MG1655
Source: RegulonDB 14.5
Location: 2717491-2718528, reverse strand
Promoter sequences: the transcription start is the capital letter

Genes in order:
1. yfiF (b2581): putative methyltransferase YfiF

Transcription units:
- yfiF; activated by ArcA-phosphorylated. Weak evidence.
